# FNTA
Organism: Homo sapiens

Complexes listed under this subunit:
- HT_SC_Cluster174: FNTA, FNTB, PGGT1B, CHURC1 [Compleat]
- protein farnesyltransferase complex: FNTA, FNTB, CHURC1 [Compleat; PMID 8406041]
- CAAX-protein geranylgeranyltransferase complex: FNTA, PGGT1B [Compleat, ComplexPortal, hu.MAP3; PMID 1400380, 14755292]
- Farnesyltransferase: FNTA, FNTB [CORUM, Compleat, ComplexPortal, PDB; PMID 14755292, 11687658; PDB:2h6f, PDB:2h6i, PDB:2h6g, PDB:2iej, PDB:1s63, PDB:1ld7, PDB:1tn6, PDB:2h6h]